Organism: Saccharomyces cerevisiae S288C
EC: 1.2.1.4
Location: Mitochondrion matrix
General function: Involved in oxidoreductase activity
Specific function: Minor mitochondrial aldehyde dehydrogenase isoform. Plays a role in regulation or biosynthesis of electron transport chain components. Involved in the biosynthesis of acetate during anaerobic growth on glucose

Reactions
NADP + Acetaldehyde + water => Acetic acid + NADPH + hydron
Indoleacetaldehyde + NADP + water => NADPH + hydron + indole-3-acetate
NAD + 4-aminobutanal + water => NADH + gamma-Aminobutyric acid + hydron

Metabolites
Acetaldehyde; Acetic acid; NAD; NADH; gamma-Aminobutyric acid; Indoleacetaldehyde; NAD(+); NADPH; NADP; indole-3-acetate; 4-aminobutanal; hydron; water

Gene Ontology
Function: catalytic activity; oxidoreductase activity
Process: metabolic process; oxidation reduction

References
PMID 9059631, PMID 9169868, PMID 9473035, PMID 10585550, PMID 14562095, PMID 14562106, PMID 14576278, PMID 15256563

Protein: Aldehyde dehydrogenase 5, mitochondrial (ALD5, YER073W, UniProt P40047)